Arf1 pathway
Source: NCI Pathway Interaction Database, through Pathway Commons. Organism: Homo sapiens.
Genes (60): ACTR2, ACTR3, AKT1S1, AP2A1, AP2M1, ARF1, ARF6, ARFGAP1, ARFGEF1, ARFIP2, ARHGAP10, ASAP1, CALM1, CALM2, CALM3, CD4, CHN2, CLTA, CLTB, COPA, DEPTOR, EREG, GBF1, GGA3, GIT1, GOSR2, GSN, HRAS, KDELR1, KRAS, MAPKAP1, MLST8, MTOR, NFATC2, NRAS, PAPOLA, PIP5K1A, PIP5K1C, PLD1, PLD2, PLPP1, PRKCA, PRKCB, PRKCD, PRKCE, PRKCG, PRKCH, PRKCQ, PRR5, PRRT2, RAC1, RASGRP1, RASGRP2, RICTOR, RPTOR, RRAS, SDC4, TRPC3, USO1, YKT6
Small molecules (8): 1,2-dihexadecanoyl-sn-glycerol-3-phosphate; 1-phosphatidyl-1D-myo-inositol 3,4,5-trisphosphate; ATP; GTP; Lecithin; Phosphatidylcholine; brefeldin A; choline
Pathway Commons derived these pairs by rule from the database's reactions. Any PMIDs belong to those reactions, and may not test the pair.

Binary relations derived from the pathway's reactions:
- ATP affects ARF1, CLTA, CLTB, COPA [PMID 16100119].
- GTP affects ACTR2, ACTR3; PIP5K1A [PMID 7629060, 10589680, 10679324, 12388770, 12529435, 12730217 and 4 more]; PLD2 [PMID 7513150, 7929302, 8530346, 9694811, 10037681, 10589680 and 10 more].
- 1-phosphatidyl-1D-myo-inositol 3,4,5-trisphosphate affects GIT1 [PMID 9826657].
- brefeldin A affects ARF1, GBF1, GOSR2, USO1.
- 1,2-dihexadecanoyl-sn-glycerol-3-phosphate affects ARF1, CLTA, CLTB, COPA, GBF1, GOSR2, USO1; ASAP1 [PMID 9819391]; PIP5K1A [PMID 7629060, 10589680, 10679324, 12388770, 14565977, 14681219 and 1 more].
- ARF1 changes the state of PIP5K1A [PMID 7629060, 10679324, 14681219]; PLD2 [PMID 7513150, 8530346, 9694811, 15282299].
- ARFGAP1 changes the state of ARF1, EREG [PMID 11301005]; CLTA, CLTB [PMID 1847920, 11301005, 11516654, 11877457, 11877461, 12213833 and 19 more]; COPA [PMID 8253837, 11301005, 19631211, 20637885].
- ARFGEF1 changes the state of ARF1 [PMID 7961749, 8144664, 9268368, 10212200, 10652308, 10848997 and 1 more].
- ARFIP2 changes the state of PLD2 [PMID 7513150, 8530346, 9694811, 15282299].
- Each of ASAP1, GGA3, GIT1, KDELR1 changes the state of ARF1, CLTA, CLTB, COPA, EREG [PMID 11301005].
- Each of PAPOLA, PLPP1 changes the state of ARFGAP1 [PMID 8498538, 9388229]; CALM1, CALM2, CALM3 [PMID 8498538, 12429574, 18221855, 21310919]; CHN2 [PMID 8498538, 16628218]; HRAS [PMID 1379346, 7637786, 7684828, 7828890, 8498538, 9228027 and 26 more]; KRAS [PMID 8498538, 10918068, 12782630, 17923690]; NFATC2 [PMID 8498538, 15117942]; NRAS [PMID 1379346, 8498538, 9228027, 10918068, 11880369, 15060167 and 6 more]; PRKCA [PMID 8319594, 8486706, 8498538, 9296496, 11940581, 12429840 and 4 more]; PRKCB, PRKCG [PMID 8319594, 8498538, 9296496, 15905535]; PRKCD [PMID 7935392, 8319594, 8498538, 10330161, 14747473, 15677375 and 2 more]; PRKCE [PMID 7737351, 8319594, 8486706, 8498538, 8552594, 10578131 and 2 more]; PRKCH [PMID 8319594, 8498538]; PRKCQ [PMID 3919143, 8319594, 8498538, 10652356, 11376344, 11956228 and 2 more]; PRRT2 [PMID 8498538, 10342794, 11532940]; RASGRP1 [PMID 8498538, 9819387, 15899849]; RASGRP2 [PMID 8498538, 10918068, 14702343]; RRAS [PMID 8498538, 9228027, 10777492, 10835426, 10918068, 12782630 and 4 more]; TRPC3 [PMID 8498538, 10677043].
- PIP5K1A changes the state of ARF1 [PMID 7961749, 8144664, 9268368, 10212200, 10652308, 10848997 and 1 more]; ARF6 [PMID 8632828, 9417041, 10556088, 11062263, 11342560, 11481345 and 5 more]; ASAP1 [PMID 9819391]; CLTA, CLTB [PMID 1847920, 9211928, 9367159, 9660759, 10559856, 11604140 and 41 more]; COPA, GBF1, GOSR2, USO1; GSN [PMID 8744948, 10559185, 11228159, 15247242, 17538019, 19158393]; PLD2 [PMID 7513150, 8530346, 8632828, 9694811, 10556088, 15282299]; SDC4 [PMID 9115237, 9211928, 9553124, 9582338, 10625452, 12422219 and 17 more].
- PIP5K1C changes the state of PLD2 [PMID 7513150, 8530346, 8632828, 9694811, 10556088, 12925709 and 5 more].
- PLD1 changes the state of AKT1S1, DEPTOR, MAPKAP1, MLST8, MTOR, PRR5, RICTOR, RPTOR [PMID 11729323, 12388770, 12890486, 16280360, 17353194, 19114562]; ARF6 [PMID 11062263, 12388770, 12890486, 16280360, 17077126, 17353194 and 3 more]; ASAP1 [PMID 9819391, 12388770, 12890486, 16280360, 17353194, 19114562]; PIP5K1A [PMID 7629060, 10589680, 10679324, 12388770, 12890486, 14565977 and 4 more]; PIP5K1C [PMID 12388770, 12847086, 12890486, 16280360, 17353194, 19114562].
- PLD2 changes the state of AKT1S1, DEPTOR, MAPKAP1, MLST8, MTOR, PRR5, RICTOR, RPTOR [PMID 1384468, 11729323, 12388770, 12890486, 16280360, 17353194 and 1 more]; ARF6 [PMID 1384468, 11062263, 12388770, 12890486, 16280360, 17077126 and 4 more]; ASAP1 [PMID 1384468, 9819391, 12388770, 12890486, 16280360, 17353194 and 1 more]; PIP5K1A [PMID 1384468, 7629060, 10589680, 10679324, 12388770, 12890486 and 5 more]; PIP5K1C [PMID 1384468, 12388770, 12847086, 12890486, 16280360, 17353194 and 1 more].
- RAC1 changes the state of PIP5K1A [PMID 7629060, 10679324, 12529435, 12730217, 14681219, 15142256].
- YKT6 changes the state of ARF1, ARFGAP1, CLTA, CLTB, COPA, EREG [PMID 11970962].
- ARFGAP1 controls transport of ARF1, COPA, EREG [PMID 11301005]; CLTA, CLTB [PMID 1847920, 11301005, 11516654, 11877457, 11877461, 12213833 and 19 more].
- Each of ASAP1, GGA3, GIT1, KDELR1 controls transport of ARF1, CLTA, CLTB, COPA, EREG [PMID 11301005].
- PLD1 catalyses a step that precedes the step catalysed by PAPOLA [PMID 8498538, 12388770, 12890486, 16280360, 17353194, 19114562]; PLPP1 [PMID 8498538, 12388770, 12890486, 16280360, 17353194, 19114562 and 1 more].
- PLD2 catalyses a step that precedes the step catalysed by PAPOLA [PMID 1384468, 8498538, 12388770, 12890486, 16280360, 17353194 and 1 more]; PLPP1 [PMID 1384468, 3135804, 8498538, 9395408, 9582313, 11182251 and 5 more].
- Lecithin is consumed under control of PLD1 [PMID 1637333, 2123453, 7876145, 9797479, 9837959, 12388770 and 7 more]; PLD2 [PMID 1384468, 1637333, 2123453, 7876145, 9797479, 9837959 and 8 more].
- Phosphatidylcholine is consumed under control of PLD1, PLD2 [PMID 1637333, 2123453, 7876145, 9797479, 9837959, 12388770 and 7 more].
- 1,2-dihexadecanoyl-sn-glycerol-3-phosphate is consumed under control of PAPOLA, PLPP1 [PMID 8498538].
- Lecithin is used to produce 1,2-dihexadecanoyl-sn-glycerol-3-phosphate, choline [PMID 1384468, 1637333, 2123453, 7876145, 9797479, 9837959 and 8 more].
- Phosphatidylcholine is used to produce 1,2-dihexadecanoyl-sn-glycerol-3-phosphate, choline [PMID 1637333, 2123453, 7876145, 9797479, 9837959, 12388770 and 7 more].
- PLD1 controls production of choline [PMID 1637333, 2123453, 7876145, 8530346, 9140189, 9582313 and 17 more]; 1,2-dihexadecanoyl-sn-glycerol-3-phosphate [PMID 1637333, 2123453, 7876145, 9797479, 9837959, 12388770 and 7 more].
- PLD2 controls production of choline [PMID 1384468, 1637333, 2123453, 7876145, 8530346, 9140189 and 17 more]; 1,2-dihexadecanoyl-sn-glycerol-3-phosphate [PMID 1384468, 1637333, 2123453, 7876145, 9797479, 9837959 and 8 more].
- Found in complexes with one another: ARF1, ARFGAP1, CLTA, CLTB, COPA, EREG.
- Found in complexes with one another: ARF1, CD4, CLTA, CLTB, COPA.
- Found in complexes with one another: ARF1, GBF1, GOSR2, USO1.
- Found in complexes with one another: ARF1, ARFGAP1, GGA3.
- Found in complexes with one another: ARF1, ARFIP2 [PMID 26507660].
- Found in complexes with one another: ARF1, ARHGAP10.
- Found in complexes with one another: ARFGAP1, KDELR1.
- Found in complexes with one another: ARFGAP1, YKT6.
- Found in complexes with one another: ARFIP2, RAC1.
- Found in complexes with one another: AP2A1, AP2M1 [PMID 10611976, 14681455, 29184887, 31671891].